TRNA-queuosine biosynthesis in Yersinia pestis (strain Pestoides F)

Class: tRNA modification

Member: NADPH-dependent 7-cyano-7-deazaguanine reductase, gene queF (YPDSF_1679), UniProt A4TLA2, EC 1.7.1.13
  7-aminomethyl-7-carbaguanine + 2 NADP(+) = 7-cyano-7-carbaguanine + 2 NADPH + 3 H(+) [RHEA:13409]
  Location: Cytoplasm
  Function: Catalyzes the NADPH-dependent reduction of 7-cyano-7-deazaguanine (preQ0) to 7-aminomethyl-7-deazaguanine (preQ1).
  Evidence for the pathway: by sequence model
Member: Queuine tRNA-ribosyltransferase, gene tgt (YPDSF_2826), UniProt A4TPH6, EC 2.4.2.29
  7-aminomethyl-7-carbaguanine + guanosine(34) in tRNA = 7-aminomethyl-7-carbaguanosine(34) in tRNA + guanine [RHEA:24104]
  Cofactors: Zn(2+)
  Function: Catalyzes the base-exchange of a guanine (G) residue with the queuine precursor 7-aminomethyl-7-deazaguanine (PreQ1) at position 34 (anticodon wobble position) in tRNAs with GU(N) anticodons (tRNA-Asp, -Asn, -His and -Tyr). Catalysis occurs through a double-displacement mechanism. The nucleophile active site attacks the C1' of nucleotide 34 to detach the guanine base from the RNA, forming a covalent enzyme-RNA intermediate. The proton acceptor active site deprotonates the incoming PreQ1, allowing a nucleophilic attack on the C1' of the ribose to form the product. After dissociation, two additional enzymatic reactions on the tRNA convert PreQ1 to queuine (Q), resulting in the hypermodified nucleoside queuosine (7-(((4,5-cis-dihydroxy-2-cyclopenten-1-yl)amino)methyl)-7-deazaguanosine).
  Evidence for the pathway: by sequence model
